serine/threonine-protein kinase NIM1
Class: enzyme
Family: NIM1 subfamily
Genes: human NIM1K; mouse Nim1k; rat Nim1k

Ligands:
- compound 89S [PMID: 19115845] (inhibitor, inhibition; pIC50 5.4; human; PMID 19115845)